Pathway: peptidoglycan biosynthesis
Organism: Desulfofundulus thermocisternus (Desulfotomaculum thermocisternum)

Class: Cell wall biogenesis

Member: UDP-N-acetylglucosamine 1-carboxyvinyltransferase, gene murA, UniProt Q9ZH21, EC 2.5.1.7
  phosphoenolpyruvate + UDP-N-acetyl-alpha-D-glucosamine = UDP-N-acetyl-3-O-(1-carboxyvinyl)-alpha-D-glucosamine + phosphate [RHEA:18681]
  Location: Cytoplasm
  Function: Cell wall formation. Adds enolpyruvyl to UDP-N-acetylglucosamine (By similarity).
